ectonucleotide pyrophosphatase/phosphodiesterase family member 4
KEGG ortholog K18424
Symbol: ENPP4
EC: 3.6.1.29

[Reactions catalysed]
- P1,P3-Bis(5'-adenosyl) triphosphate + H2O <=> ADP + AMP (R00187)

[Pathways]
- Purine metabolism (map00230)
- Metabolic pathways (map01100)

[Functional classification]
- Enzymes > 3. Hydrolases > 3.6  Acting on acid anhydrides > 3.6.1  In phosphorus-containing anhydrides > 3.6.1.29  bis(5'-adenosyl)-triphosphatase

[Genes in model organisms]
- Homo sapiens (human): ENPP4
- Mus musculus (house mouse): Enpp4
- Rattus norvegicus (rat): Enpp4
- Danio rerio (zebrafish): enpp4

[Cross-references]
- GO: 0047710

[References]
- Albright RA et al. NPP4 is a procoagulant enzyme on the surface of vascular endothelium. Blood 120:4432-40 (2012) PMID:22995898
